Pathway figure: Host cell-intrinsic innate immune recognition of SARS-CoV-2
Paper: Host cell-intrinsic innate immune recognition of SARS-CoV-2. Emily A Madden, et al. Curr Opin Virol. 2022 Feb;52:30-38. PMC8580835, F2
Automatic matches of the figure's words to Homo sapiens gene names (unchecked): KPNA1, IRF3, MAVS, TBK1, ISG15, SOCS1, STAT1, STAT2, NUP98, RAE1
Automatic matches of the figure's words to Mus musculus gene names (unchecked): Kpna1, Irf3, Mavs, Tbk1, Isg15, Socs1, Stat1, Stat2, Nup98, Rae1

Caption: SARS-CoV-2 inhibition of IFN induction and signaling.Key components of IFN induction and signaling are shown with solid arrows denoting signaling pathway. SARS-CoV-2 proteins (red) that are repotyed to inhibit different steps in the pathway. Direct interacting partners of SARS-CoV-2 proteins are shown as overlapping. SARS-CoV-2 proteins that inhibit phosphorylation steps are shown with flat head arrows toward phosphorylation symbols (yellow circles). Proteins that inhibit translocation events are shown with flat arrows towards translocation path. Created with BioRender.com.
